Organism: Phoma betae Fr. PS-13
Core enzymes: HR-PKS

Genes, in cluster order
- orf1 (BAQ25462.1; 586 aa, -): FAD-linked oxidoreductase ORF1
- bet4 (BAQ25463.1; 346 aa, +): short-chain dehydrogenase/reductase Bet4
- bet3 (BAQ25464.1; 364 aa, +): trans-acting enoylreductase Bet3
- bet2 (BAQ25465.1; 521 aa, -): cytochrome P450 monooxygenase Bet2
- bet1 (BAQ25466.1; 2904 aa, +): polyketide synthase Bet1

References: PMID 25530455, doi:10.1039/c4cc09512j

The cluster makes betaenone B (FunBGCs FBGC00258).